Signaling by beta-MSH mediated by MC4R receptor via G-alpha-s (activatory)_Food intake (Human)
Organism: Homo sapiens
Type: Gene Ontology causal activity model
Gene products: ADCY3, GNAS, MC4R, POMC

Activities:
1. receptor ligand activity, enabled by POMC [PMID 8392067]
   input: MC4R [PMID 8392067]
   occurs in: extracellular region [PMID 8392067]
   part of: adenylate cyclase-activating G protein-coupled receptor signaling pathway (part of negative regulation of appetite) [PMID 8392067]
   directly positively regulates (+) step 2 (MC4R melanocyte-stimulating hormone receptor activity) [PMID 8463333]
2. melanocyte-stimulating hormone receptor activity, enabled by MC4R [PMID 33858992]
   input: GNAS [PMID 33858992]
   occurs in: non-motile cilium membrane [PMID 29311635]
   part of: adenylate cyclase-activating G protein-coupled receptor signaling pathway (part of negative regulation of appetite) [PMID 33858992]
   directly positively regulates (+) step 3 (GNAS G protein activity) [PMID 8463333]
3. G protein activity, enabled by GNAS [PMID 17110384]
   occurs in: cytoplasmic side of plasma membrane [PMID 12135370]
   part of: adenylate cyclase-activating G protein-coupled receptor signaling pathway [PMID 17110384]
   directly positively regulates (+) step 4 (ADCY3 adenylate cyclase activity) [PMID 17110384]
4. adenylate cyclase activity, enabled by ADCY3 [GO_REF:0000024]
   occurs in: non-motile cilium membrane [PMID 29311635]
   output: 3',5'-cyclic AMP [PMID 17916776, PMID 23842570]
   part of: adenylate cyclase-activating G protein-coupled receptor signaling pathway [GO_REF:0000024]